Type: protein
Organism: Homo sapiens

Curated causal relations that act on it:
- [this protein] ([this protein]) up-regulates the activity of [this protein] by binding.
  Evidence (PMID 14672932; Homo sapiens, HEK-293 cell): We further show that Cdc6 physically associates with [this protein] via its N-terminal noncatalytic domain, a region we had previously shown to be essential for Cdc6 function.
- MAPK8 (Mitogen-activated protein kinase 8) stabilizes [this protein] by phosphorylation at Ser491 (GSCCTIMsPGEMEKH), Ser391 (LRSAAPSsPGSPRPA).
  Evidence (PMID 21930785; Homo sapiens, HeLa cell): We discovered that human [this protein], an essential origin licensing protein whose activity must be restricted to G(1) phase, is a substrate of the stress-activated mitogen-activated protein (MAP) kinases p38 and c-Jun N-terminal kinase (JNK). These MAP kinases phosphorylate [this protein] both during unperturbed G(2) phase and during an acute stress response. Phosphorylation renders [this protein] resistant to ubiquitin-mediated degradation during S phase and after DNA damage by blocking [this protein] binding to the Cul4 adaptor, Cdt2.
- p38 (protein family: MAPK13, MAPK12, MAPK11, MAPK14) stabilizes [this protein] by phosphorylation at Ser391 (LRSAAPSsPGSPRPA), Ser491 (GSCCTIMsPGEMEKH).
  Evidence (PMID 21930785; Homo sapiens, HeLa cell): We discovered that human [this protein], an essential origin licensing protein whose activity must be restricted to G(1) phase, is a substrate of the stress-activated mitogen-activated protein (MAP) kinases p38 and c-Jun N-terminal kinase (JNK). These MAP kinases phosphorylate [this protein] both during unperturbed G(2) phase and during an acute stress response. Phosphorylation renders [this protein] resistant to ubiquitin-mediated degradation during S phase and after DNA damage by blocking [this protein] binding to the Cul4 adaptor, Cdt2.
- GMNN (Geminin) down-regulates the activity of [this protein] by binding.
  Evidence (PMID 11125146; Homo sapiens, HEK-293T cell): Here we show that geminin interacts tightly with [this protein], a recently identified replication initiation factor necessary for MCM loading.
- SKP2 (S-phase kinase-associated protein 2) destabilizes [this protein] by binding.
  Evidence (PMID 10790373; Homo sapiens, HEK-293 cell): Biochemical studies showed that Skp2 interacts specifically with cyclin E and thereby promotes its ubiquitylation and degradation both in vivo and in vitro. These results suggest that specific degradation of cyclin E and p27(Kip1) is mediated by the SCF(Skp2) ubiquitin ligase complex, and that Skp2 may control chromosome replication and centrosome duplication by determining the abundance of cell cycle regulators. Skp2 was associated with Cul1, but not Cul3.
- MAPK8 (Mitogen-activated protein kinase 8) down-regulates the activity of [this protein] by phosphorylation at Thr29 (PPKLACRtPSPARPA).
  Evidence (PMID 21856198; Homo sapiens): In this pathway, stress activates JNK1, which phosphorylates [this protein] on T29, thereby inhibiting the interaction with HBO1, a co-activator of [this protein] necessary for licensing.
- Cullin 1-RBX1-Skp1 (complex: RBX1, SKP1, CUL1) destabilizes [this protein] by polyubiquitination.
  Evidence (PMID 10790373; Homo sapiens, HEK-293 cell): Biochemical studies showed that Skp2 interacts specifically with cyclin E and thereby promotes its ubiquitylation and degradation both in vivo and in vitro. These results suggest that specific degradation of cyclin E and p27(Kip1) is mediated by the SCF(Skp2) ubiquitin ligase complex, and that Skp2 may control chromosome replication and centrosome duplication by determining the abundance of cell cycle regulators. Skp2 was associated with Cul1, but not Cul3.
- Cullin4-RBX1-DDB1 (complex: RBX1, CUL4A, DDB1, CRBN) destabilizes [this protein] by polyubiquitination.
  Evidence (PMID 14578910; Homo sapiens): We show that radiation-mediated [this protein] proteolysis is independent of ATM and CHK2 and can occur in G1-phase cells. Loss of the COP9-signalosome (CSN) or CUL4-ROC1 complexes completely suppresses [this protein] proteolysis. [this protein] is specifically polyubiquitinated by CUL4 complexes and the interaction between [this protein] and CUL4 is regulated in part by gamma-irradiation. Our study reveals an evolutionarily conserved and uncharacterized G1 checkpoint that induces [this protein] proteolysis by the CUL4-ROC1 ubiquitin E3 ligase and CSN complexes in response to DNA damage.

Regulated entity: CDT1
Identifier: Q9H211
Protein name: DNA replication factor Cdt1